Alpha-Glycosylated-Hydroxymethyl-DNAs (cpd22359) in ModelSEED biochemistry

formula C16H23N3O16P2R2, charge -2; SMILES *OP(=O)([O-])OC[C@H]1O[C@@H](n2cc(CO[C@H]3O[C@H](CO)[C@@H](O)[C@H](O)[C@H]3O)c(N)nc2=O)C[C@@H]1OP(=O)([O-])O*

Synonyms: a DNA containing alpha-glucosyl-hydroxymethylcytosine; an alpha-glucosyl-hydroxymethylcytosine in DNA

MetaCyc Alpha-Glycosylated-Hydroxymethyl-DNAs

Formed in:
- DNA-Hydroxymethyl-cytosines + UDP-GLUCOSE <=> UDP + H+ + Alpha-Glycosylated-Hydroxymethyl-DNAs (rxn17590, EC 2.4.1.26)
- UDP-glucose + DNA-Hydroxymethyl-cytosines <=> UDP + H+ + Alpha-Glycosylated-Hydroxymethyl-DNAs (rxn46143, EC 2.4.1.26)